# Capsicum tincture (JP19)
KEGG drug D06455
Also called: Capsicum extract

Properties:
Source: Capsicum annuum
Component: Capsaicin, Dihydrocapsaicin, Carotenoid pigments, Capsanthin, Capsi-amide, Capsianside A, all-trans-beta-Carotene, Ascorbic acid, beta Carotene

Efficacy:
Skin irritant

Classification:
Therapeutic category of drugs in Japan > 2  Agents affecting individual organs > 26  Epidermides > 264  Analgesics, anti-itchings, astringents, anti-inflammatory agents > 2649  Others
Classification of Japanese OTC drugs > Agents for integumentary system > 57 Analgesic, antipruritic, astringent, and anti-inflammatory remedies (incl. gel patches)
Risk category of Japanese OTC drugs > Third-class OTC drugs > Crude drugs > Capsicum
Crude drugs > Dicot plants: asterids > Solanaceae (nightshade family)
Drugs listed in the Japanese Pharmacopoeia > Crude drugs

Comment:
Solanaceae (nightshade family) Capsicum seed and mature fruit (dried)
Major component: Capsaicin
Therapeutic category: 2649
Product: D06455<JP>
Product (mixture): D08723<JP>

Cross-references:
PubChem: 47208111
